Candidate Homo sapiens genes, from OCR of the figure and alias matching: E2F1, E2F2, E2F3, E2F4, E2F5, E2F6, E2F7, E2F8, CDKN2A, H3P10, TP53, TP63, TP73, CDKN1A, TCEAL1, NSG1, H3P16

Caption: This schematic illustrates key features of the canonical CDK/RB/E2F pathway. In this schematic, proteins thought to be primarily tumor suppressing are highlighted in red (“stop” light), whereas proteins generally considered tumor promoting are highlighted in green (“go” light). Solid pointed arrows indicate a direct activation event, as in the case of cyclins binding CDKs to activate them. Blunt solid arrows indicate direct inactivation by direct binding (such as RB binding E2F to abolish its transcriptional activity) or by protein modification (such as the phosphorylation of pRB by CDKs resulting in its inability to bind and repress E2F. Dashed lines indicated indirect regulation.
Paper: THE RETINOBLASTOMA PROTEIN: A MASTER TUMOR SUPPRESSOR ACTS AS A LINK BETWEEN CELL CYCLE AND CELL ADHESION. B.E. Engel, et al. Cell Health Cytoskelet. 2015;7:1-10. PMC5228373, F1
Pathway figure: Canonical CDK/RB/E2F pathway
